Lysine biosynthesis AAA pathway 2 (SEED subsystem)

Functional roles, each with the reactions it catalyses.

Homocitrate synthase (EC 2.3.3.14)
  rxn00202: CoA + H+ + Homocitrate <=> H2O + Acetyl-CoA + 2-Oxoglutarate
Alpha-aminoadipate aminotransferase (EC 2.6.1.39)
  rxn01423: 2-Oxoglutarate + L-2-Aminoadipate <=> L-Glutamate + 2-Oxoadipate
N-acetyl-lysine aminotransferase (EC 2.6.1.-)
  rxn04659: L-Glutamate + N2-Acetyl-L-aminoadipate semialdehyde <=> 2-Oxoglutarate + N2-Acetyl-L-lysine
N-acetyl-lysine deacetylase (EC 3.5.1.-)
  rxn04660: H2O + N2-Acetyl-L-lysine <=> Acetate + L-Lysine
Saccharopine dehydrogenase [NAD+, L-lysine-forming] (EC 1.5.1.7)
  rxn00510: H2O + NAD + Saccharopine <=> NADH + 2-Oxoglutarate + L-Lysine + H+
Saccharopine dehydrogenase [NADP , L-glutamate-forming] (EC 1.5.1.10)
  rxn01663: H2O + NADP + Saccharopine <=> NADPH + L-Glutamate + H+ + Allysine
L-aminoadipate-semialdehyde dehydrogenase large subunit (EC 1.2.1.31)
  rxn02224: PPi + alpha-Aminoadipoyl-C6-AMP => ATP + H+ + L-2-Aminoadipate
  rxn02226: H2O + NAD + Allysine => NADH + 2 H+ + L-2-Aminoadipate
  rxn02227: H2O + NADP + Allysine => NADPH + 2 H+ + L-2-Aminoadipate
  rxn06675: NADPH + H+ + Aminoadip.-S <=> NADP + Allysine + Holo-Lys2
  rxn06802: alpha-Aminoadipoyl-C6-AMP + Holo-Lys2 <=> AMP + H+ + Aminoadip.-S
L-aminoadipate-semialdehyde dehydrogenase small subunit (EC 1.2.1.31)
  rxn02224: PPi + alpha-Aminoadipoyl-C6-AMP => ATP + H+ + L-2-Aminoadipate
  rxn02226: H2O + NAD + Allysine => NADH + 2 H+ + L-2-Aminoadipate
  rxn02227: H2O + NADP + Allysine => NADPH + 2 H+ + L-2-Aminoadipate
  rxn06675: NADPH + H+ + Aminoadip.-S <=> NADP + Allysine + Holo-Lys2
  rxn06802: alpha-Aminoadipoyl-C6-AMP + Holo-Lys2 <=> AMP + H+ + Aminoadip.-S
Lysine biosynthesis protein LysX
  rxn04656: L-2-Aminoadipate => N2-Acetyl-L-aminoadipate
Acetylaminoadipate kinase (EC 2.7.2.-)
  rxn04657: ATP + N2-Acetyl-L-aminoadipate <=> ADP + N2-Acetyl-L-aminoadipyl-delta-phosphate
N-acetyl-gamma-aminoadipyl-phosphate reductase (EC 1.2.1.-)
  rxn04658: NADPH + H+ + N2-Acetyl-L-aminoadipyl-delta-phosphate <=> NADP + Phosphate + N2-Acetyl-L-aminoadipate semialdehyde
Homoaconitase (EC 4.2.1.36)
  rxn02466: Homocitrate <=> H2O + cis-Homoaconitate
  rxn03034: Homoisocitrate <=> H2O + cis-Homoaconitate
Homoaconitase large subunit (EC 4.2.1.36)
  rxn02466: Homocitrate <=> H2O + cis-Homoaconitate
  rxn03034: Homoisocitrate <=> H2O + cis-Homoaconitate
Homoaconitase small subunit (EC 4.2.1.36)
  rxn02466: Homocitrate <=> H2O + cis-Homoaconitate
  rxn03034: Homoisocitrate <=> H2O + cis-Homoaconitate
Homoisocitrate dehydrogenase (EC 1.1.1.87)
  rxn01420: H+ + Oxaloglutarate => CO2 + 2-Oxoadipate
  rxn03324: NAD + Homoisocitrate <=> NADH + H+ + Oxaloglutarate

Class: Amino Acids and Derivatives > Lysine, threonine, methionine, and cysteine